Dopamine
Tegillarca granosa, Comparative Toxicogenomics Database, MeSH D004298

Effects on cell and tissue processes:
- [bisphenol A results in increased neurotransmitter metabolic process] which results in increased abundance of Dopamine, in Gills (PMID 32806413)
- Polystyrenes promotes the reaction [[bisphenol A results in increased neurotransmitter metabolic process] which results in increased abundance of Dopamine], in Hemocytes (PMID 32806413)
